ATP4B (Homo sapiens): relations recorded in Recon X
Pathway Commons derived these pairs by rule from the database's reactions. Any PMIDs belong to those reactions, and may not test the pair.

ATP4B catalyses a step that follows the step catalysed by SLC12A1 [PMID 2160952, 7629105, 7900835, 8640224, 10617769, 12657561 and 1 more]; SLC12A4 [PMID 1656976, 2160952, 7900835, 8045293, 8663127, 10187864 and 7 more]; SLC12A5 [PMID 1656976, 2160952, 7900835, 8045293, 8663127, 10187864 and 7 more]; SLC12A6 [PMID 1656976, 2160952, 7900835, 8045293, 8663127, 10187864 and 7 more]; SLC12A7 [PMID 1656976, 2160952, 7900835, 8045293, 8663127, 10187864 and 7 more]; SLC1A1 [PMID 1656976, 2160952, 7521911, 7791878, 7859077, 7900835 and 6 more]; SLC1A2 [PMID 1656976, 2160952, 7521911, 7791878, 7859077, 7900835 and 6 more]; SLC1A6 [PMID 1656976, 2160952, 7521911, 7791878, 7859077, 7900835 and 6 more]; SLC1A7 [PMID 1656976, 2160952, 7521911, 7791878, 7859077, 7900835 and 6 more]; SLC24A2 [PMID 1656976, 2160952, 7900835, 8045293, 9478004, 9856482 and 7 more]; SLC24A3 [PMID 1656976, 2160952, 7900835, 8045293, 9478004, 9856482 and 7 more]; SLC6A4 [PMID 2160952, 7900835, 12719981].
ATP4B catalyses a step that precedes the step catalysed by SLC12A1 [PMID 2160952, 7629105, 7900835, 8640224, 10617769, 12657561 and 1 more]; SLC12A4 [PMID 1656976, 2160952, 7900835, 8045293, 8663127, 10187864 and 7 more]; SLC12A5 [PMID 1656976, 2160952, 7900835, 8045293, 8663127, 10187864 and 7 more]; SLC12A6 [PMID 1656976, 2160952, 7900835, 8045293, 8663127, 10187864 and 8 more]; SLC12A7 [PMID 1656976, 2160952, 7900835, 8045293, 8663127, 10187864 and 7 more]; SLC1A1 [PMID 1656976, 2160952, 7521911, 7791878, 7859077, 7900835 and 9 more]; SLC1A2 [PMID 1656976, 2160952, 7521911, 7791878, 7859077, 7900835 and 6 more]; SLC1A6 [PMID 1656976, 2160952, 7521911, 7791878, 7859077, 7900835 and 6 more]; SLC1A7 [PMID 1656976, 2160952, 7521911, 7791878, 7859077, 7900835 and 6 more]; SLC24A2 [PMID 1656976, 2160952, 7900835, 8045293, 9478004, 9856482 and 7 more]; SLC24A3 [PMID 1656976, 2160952, 7900835, 8045293, 9478004, 9856482 and 7 more]; SLC6A4 [PMID 2160952, 7900835, 12719981]; SLC9A7 [PMID 2160952, 7900835, 11279194, 15522866]; SLC9A8 [PMID 2160952, 7900835, 11279194, 15522866].
ATP4B controls transport of the chemical potassium(1+) [PMID 1656976, 2160952, 7900835, 8045293, 18536934].
ATP4B is in a complex with ATP4A [PMID 14681455, 17255364, 19064992].